MNXR171351: reaction in the MetaNetX namespace

Reaction: H2O2 + D-cellohexaono-1,5-lactone = O2 + D-cellohexaose
Mass and charge balanced.
Compounds:
- H2O2 (MNXM732620; chebi:16240), H2O2, charge 0, SMILES [H]OO[H]
- D-cellohexaono-1,5-lactone (MNXM747011; chebi:143174), C36H60O31, charge 0, SMILES O=C1O[C@H](CO)[C@@H](O[C@@H]2O[C@H](CO)[C@@H](O[C@@H]3O[C@H](CO)[C@@H](O[C@@H]4O[C@H](CO)[C@@H](O[C@@H]5O[C@H](CO)[C@@H](O[C@@H]6O[C@H](CO)[C@@H](O)[C@H](O)[C@H]6O)[C@H](O)[C@H]5O)[C@H](O)[C@H]4O)[C@H](O)[C@H]3O)[C@H](O)[C@H]2O)[C@H](O)[C@H]1O
- O2 (MNXM735438; chebi:15379), O2, charge 0, SMILES O=O
- D-cellohexaose (MNXM747026; chebi:143194), C36H62O31, charge 0, SMILES OC[C@H]1O[C@@H](O[C@H]2[C@H](O)[C@@H](O)[C@H](O[C@H]3[C@H](O)[C@@H](O)[C@H](O[C@H]4[C@H](O)[C@@H](O)[C@H](O[C@H]5[C@H](O)[C@@H](O)[C@H](O[C@H]6[C@H](O)[C@@H](O)C(O)O[C@@H]6CO)O[C@@H]5CO)O[C@@H]4CO)O[C@@H]3CO)O[C@@H]2CO)[C@H](O)[C@@H](O)[C@@H]1O

The same reaction in each source database:
- Rhea 59668: D-cellohexaose + O2 = D-cellohexaono-1,5-lactone + H2O2
